Organism: Pseudomonas aeruginosa PAO1
Location: Cytoplasmic
Specific function: protein binding

Gene Ontology:
Function: protein binding

Protein: conserved hypothetical protein (PA0467)